MNXR147632: cellobiose:quinone 1-oxidoreductase

Reaction: Quinone (MNXM1776) + D-cellobiose (MNXM726888) = D-cellobiono-1,5-lactone (MNXM2353) + a quinol (MNXM4100)
Not balanced or not checked.
EC numbers: 1.1.99.18 (cellobiose dehydrogenase (acceptor))

The same reaction in each source database:
- KEGG R02365 (cellobiose:quinone 1-oxidoreductase): Cellobiose + Quinone <=> Cellobiono-1,5-lactone + Hydroquinone
